Curated chemical-gene interactions, Comparative Toxicogenomics Database
Organism: Mus musculus

The compound results in increased expression of protein:
- Abcb1a, Abcc3, Cyp2c29, Cyp2c55, Cyp2d10, Cyp2d9, Cyp3a25 (PMID 33150952)
- Cyp2b10 (PMID 28058446)

The compound results in increased expression of mRNA:
- Abcb1a, Slc22a1 (PMID 27028005)
- Cyp1a1, Cyp2b10 (PMID 28058446)

The compound results in decreased expression of mRNA:
- Abcg2 (PMID 27028005)

Interactions in context:
- the compound results in increased expression of and results in increased activity of ABCB1B protein (PMID 27028005)
- the compound binds to and results in increased activity of AHR protein (PMID 18835618)
- the compound binds to and results in increased activity of NR1I2 protein (PMID 21115097, 33049310)
- the compound binds to and results in increased activity of PPARG protein (PMID 33049310)

Effects on cell and tissue processes:
- the compound inhibits the reaction [cyproconazole results in increased lipid biosynthetic process], in Liver (PMID 28058446)
- the compound inhibits the reaction [CGB3 protein affects regulation of testosterone biosynthetic process], in Leydig Cells, Cell Line (PMID 22461451)

Compound: prochloraz (MeSH C045362)
